Figure shows how kaempferol suppresses metastasis and invasion while inducing autophagy in digestive system tumors
The potential of kaempferol in digestive system tumors: recent advances and mechanistic insights. Xunxing Hao, et al. Discov Oncol. 2024 Dec;15(NA). PMC11568081, F4

The figure shows how kaempferol suppresses metastasis and invasion while inducing autophagy in digestive system tumors. Kaempferol suppresses migration by targeting EGFR-related Src, ERK1/2, and AKT pathways, and promotes autophagic cell death via the IRE1-JNK-CHOP pathway. It induces G2/M cell cycle arrest and autophagic death through CDK1/cyclin B regulation and AMPK/AKT signaling. Additionally, it enhances autophagy by increasing the conversion of LC3-I to LC3-II

Possible Homo sapiens genes, matched automatically to the figure's text: EGFR, SRC, MTOR, CDK1, ATG5, ATG7, ATG12, BAX
